p38 MAPK signaling pathway
Signed pathway graph from NCI-PID. Organism: Homo sapiens.

TRX/ASK1 activates or gives rise to (+) TRAF6/ASK1; TXN; TRAF2/ASK1
MAP3K10 activates or gives rise to (+) MAP2K6; MAP2K3
MEKK1 activates or gives rise to (+) MAP2K3; MAP2K6
TRAF2 activates or gives rise to (+) TXN; TRAF2/ASK1
response to oxidative stress activates or gives rise to (+) TRAF6/ASK1; TRAF2/ASK1
TRAF2/ASK1 activates or gives rise to (+) MAP2K3; MAP2K6
response to stress activates or gives rise to (+) TRAF6
ASK1/ASK2 activates or gives rise to (+) MAP2K6
ATM activates or gives rise to (+) TAO family-active
LPS activates or gives rise to (+) TRAF6/ASK1
GADD45/MTK1/MTK1 is a complex of response to stress, MAP3K4, GADD45 family
GADD45/MTK1/MTK1 activates or gives rise to (+) MAP2K6
CaM/Ca2+/CAMKIIB/ASK1 is a complex of MAP3K5, CaM/Ca2+/CAMKIIB
CaM/Ca2+/CAMKIIB/ASK1 activates or gives rise to (+) MAP2K6; MAP2K3
MAP3K7IP2 activates or gives rise to (+) TRAF6
TRAF6 activates or gives rise to (+) TXN; TRAF6/ASK1
TRAF6/ASK1 activates or gives rise to (+) MAP2K3; MAP2K6
TAO family activates or gives rise to (+) TAO family-active
RAC1/OSM/MEKK3 is a complex of hyperosmotic response, OSM/MEKK3, RAC1
TAK1/TAB family is a complex of p38alpha-beta-active, TRAF6, TAB family, MAP3K7
TAK1/TAB family activates or gives rise to (+) MAP2K6; MAP2K3
response to DNA damage stimulus activates or gives rise to (+) TAO family-active
TAO family-active activates or gives rise to (+) MAP2K6; MAP2K3
RAC1/OSM/MEKK3/MKK3 is a complex of MAP2K3, RAC1/OSM/MEKK3

Genes (14): ATM, MAP2K3, MAP2K6, MAP3K1, MAP3K10, MAP3K4, MAP3K5, MAP3K7, OSM, RAC1, TAB2, TRAF2, TRAF6, TXN